Curated chemical-gene interactions, Comparative Toxicogenomics Database
Organism: Mus musculus

Interactions in context:
- the compound inhibits the reaction [Lipopolysaccharides results in increased expression of NOS2 protein] (PMID 23731018)
- the compound inhibits the reaction [Lipopolysaccharides results in increased expression of PTGS2 protein] (PMID 23731018)
- the compound inhibits the reaction [Lipopolysaccharides results in increased expression of TNF protein] (PMID 23731018)

Effects on cell and tissue processes:
- the compound inhibits the reaction [Lipopolysaccharides affects positive regulation of nitric oxide biosynthetic process], in Microglia, Cell Line (PMID 23731018)
- the compound inhibits the reaction [Lipopolysaccharides affects positive regulation of tumor necrosis factor production], in Microglia, Cell Line (PMID 23731018)

Compound: delphinidin 3-O-glucopyranoside (MeSH C494120)
